CTP biosynthesis via de novo pathway in Chlamydia trachomatis serovar L2 (strain ATCC VR-902B / DSM 19102 / 434/Bu)

Class: Pyrimidine metabolism

Sub-pathway: CTP from UDP
Step 2 of 2: CTP synthase, gene pyrG (CTL0435), UniProt B0B9T3, EC 6.3.4.2
  UTP + L-glutamine + ATP + H2O = CTP + L-glutamate + ADP + phosphate + 2 H(+) [RHEA:26426]
  L-glutamine + H2O = L-glutamate + NH4(+) [RHEA:15889]
  UTP + NH4(+) + ATP = CTP + ADP + phosphate + 2 H(+) [RHEA:16597]
  Regulation: Allosterically activated by GTP, when glutamine is the substrate; GTP has no effect on the reaction when ammonia is the substrate. The allosteric effector GTP functions by stabilizing the protein conformation that binds the tetrahedral intermediate(s) formed during glutamine hydrolysis. Inhibited by the product CTP, via allosteric rather than competitive inhibition.
  Function: Catalyzes the ATP-dependent amination of UTP to CTP with either L-glutamine or ammonia as the source of nitrogen. Regulates intracellular CTP levels through interactions with the four ribonucleotide triphosphates.
  Evidence for the pathway: by sequence model
